Complex: Succinyl-CoA synthetase, ADP-forming
Organism: Mus musculus
Source: CORUM 5.0

Subunits:
Sucla2
Suclg1